Molybdopterin biosynthesis in Pseudomonas putida (strain ATCC 700007 / DSM 6899 / JCM 31910 / BCRC 17059 / LMG 24140 / F1)

Class: Cofactor biosynthesis

Member: GTP 3',8-cyclase, gene moaA (Pput_1291), UniProt A5VZZ2, EC 4.1.99.22
  GTP + AH2 + S-adenosyl-L-methionine = (8S)-3',8-cyclo-7,8-dihydroguanosine 5'-triphosphate + 5'-deoxyadenosine + L-methionine + A + H(+) [RHEA:49576]
  Cofactors: [4Fe-4S] cluster
  Function: Catalyzes the cyclization of GTP to (8S)-3',8-cyclo-7,8-dihydroguanosine 5'-triphosphate.
  Evidence for the pathway: by sequence model
